1-(5-fluoropentyl)-3-(4-methyl-1-naphthoyl)indole
Rattus norvegicus, Comparative Toxicogenomics Database, MeSH C000594853

Effects on cell and tissue processes:
- 1-(5-fluoropentyl)-3-(4-methyl-1-naphthoyl)indole results in decreased action potential, in Hippocampus, Neurons, Cells, Cultured (PMID 27262380)
- Rimonabant inhibits the reaction [1-(5-fluoropentyl)-3-(4-methyl-1-naphthoyl)indole results in decreased action potential], in Hippocampus, Neurons, Cells, Cultured (PMID 27262380)
